convallatoxin
Caenorhabditis elegans, Comparative Toxicogenomics Database, MeSH C000505

Convallatoxin results in increased expression of mRNA:
- hsp-16.1, sod-3 (PMID 28503972)

Convallatoxin results in increased expression of protein:
- sod-3 (PMID 28503972)

Interactions in context:
- DAF-16 gene mutant form results in decreased susceptibility to convallatoxin (PMID 28503972)
- DAF-2 gene mutant form results in decreased susceptibility to convallatoxin (PMID 28503972)

Effects on cell and tissue processes:
- convallatoxin affects determination of adult lifespan, in Tissues (PMID 28503972)
- [convallatoxin affects determination of adult lifespan] which results in decreased multicellular organism aging, in Tissues (PMID 28503972)
- convallatoxin inhibits the reaction [Paraquat affects determination of adult lifespan], in Tissues (PMID 28503972)
- convallatoxin inhibits the reaction [[Paraquat affects determination of adult lifespan] which results in increased multicellular organism aging], in Tissues (PMID 28503972)
- DAF-16 gene mutant form inhibits the reaction [convallatoxin affects determination of adult lifespan], in Tissues (PMID 28503972)
- DAF-16 gene mutant form inhibits the reaction [[convallatoxin affects determination of adult lifespan] which results in decreased multicellular organism aging], in Tissues (PMID 28503972)
- DAF-16 gene mutant form inhibits the reaction [convallatoxin inhibits the reaction [Paraquat affects determination of adult lifespan]], in Tissues (PMID 28503972)
- DAF-16 gene mutant form inhibits the reaction [convallatoxin inhibits the reaction [[Paraquat affects determination of adult lifespan] which results in increased multicellular organism aging]], in Tissues (PMID 28503972)
- DAF-2 gene mutant form inhibits the reaction [convallatoxin affects determination of adult lifespan], in Tissues (PMID 28503972)
- DAF-2 gene mutant form inhibits the reaction [[convallatoxin affects determination of adult lifespan] which results in decreased multicellular organism aging], in Tissues (PMID 28503972)
- SIR-2.1 gene mutant form inhibits the reaction [convallatoxin inhibits the reaction [Paraquat affects determination of adult lifespan]], in Tissues (PMID 28503972)
- SIR-2.1 gene mutant form inhibits the reaction [convallatoxin inhibits the reaction [[Paraquat affects determination of adult lifespan] which results in increased multicellular organism aging]], in Tissues (PMID 28503972)
- convallatoxin results in increased heat acclimation, in Tissues (PMID 28503972)
- SIR-2.1 gene mutant form promotes the reaction [convallatoxin results in increased heat acclimation], in Tissues (PMID 28503972)
- convallatoxin results in decreased pigment metabolic process involved in pigment accumulation, in Tissues (PMID 28503972)
- [convallatoxin results in decreased pigment metabolic process involved in pigment accumulation] which results in decreased abundance of Lipofuscin, in Tissues (PMID 28503972)
- convallatoxin results in increased positive regulation of locomotion, in Body Regions (PMID 28503972)
- convallatoxin results in increased positive regulation of protein import into nucleus, in Tissues (PMID 28503972)
- [convallatoxin results in increased positive regulation of protein import into nucleus] which affects the localization of DAF-16 protein, in Tissues (PMID 28503972)
- convallatoxin inhibits the reaction [Paraquat results in increased positive regulation of reactive oxygen species biosynthetic process], in Tissues (PMID 28503972)
- convallatoxin results in increased positive regulation of removal of superoxide radicals, in Tissues (PMID 28503972)
- [convallatoxin results in increased positive regulation of removal of superoxide radicals] which results in decreased abundance of Reactive Oxygen Species, in Tissues (PMID 28503972)
